Synthesis of Ketone Bodies

Organism: Homo sapiens
Source: Reactome R-HSA-77111; GO: ketone body biosynthetic process (GO:0046951)

In a healthy, well-nourished individual, the production of ketone bodies occurs at a relatively low rate. During periods of normal physiological responses to carbohydrate shortages, the liver increases the production of ketone bodies from acetyl-CoA generated from fatty acid oxidation. This allows heart and skeletal muscle to use ketone bodies as the primary source of energy, thereby preserving the limited glucose supply for use in brain tissue.
In untreated diabetes mellitus, a huge buildup of ketone bodies occurs due to an increase in fatty acid oxidation. The production of ketone bodies exceeds the ability of peripheral tissues to oxidize them, and results in lowering the pH of blood. Blood acidification is dangerous, chiefly as it impairs the ability of hemoglobin to bind oxygen.
Ketone body synthesis proceeds via the synthesis of ccetoacetic acid in three steps from acetyl CoA, followed by the reduction of acetoacetic acid to beta-hydroxybutyrate. In the body, these reactions occur in the mitochondria of liver cells (Sass 2011).
PMID: 21479626

Part of: Ketone body metabolism

Steps, following the curated links (steps without a link are placed after those that make their inputs):

1. ACSS3 ligates CoA to CH3COO-
CH3COO- + ATP + CoA => Ac-CoA + AMP + PPi
Takes place in: mitochondrial matrix
Catalysed by: ACSS3, acetyl-CoA synthetase activity (EC 6.2.1.1)
Mitochondrial acyl-CoA synthetase short-chain family member 3 (ACSS3) belongs to the acyl-coenzyme A synthetase family that catalyse the "activation" of fatty acids by forming a thioester with coenzyme A (CoA-SH). ACSSs typically activate acetate, propionate, or butyrate. Ligation of acetate (CH3COO-) with CoA-SH is described here (Watkins et al. 2007).
Where:
  CH3COO- = acetate
  CoA = coenzyme A(4-)
  Ac-CoA = acetyl-CoA(4-)
PMID: 17762044
Leads to: step 2

2. 2 acetyl-CoA <=> acetoacetyl-CoA + CoA
2 Ac-CoA => ACA-CoA + CoA
Takes place in: mitochondrial matrix
Catalysed by: ACAT1 tetramer, acetyl-CoA C-acetyltransferase activity (EC 2.3.1.9)
Acetyl-CoA acetyltransferase tetramer (ACAT1) in the mitochondrial matrix catalyzes the reversible reaction of two molecules of acetyl-CoA to form acetoacetyl-CoA and CoA (Middleton et al. 1986).
Where:
  ACA-CoA = acetoacetyl-CoA(4-)
  ACAT1 tetramer = complex of 4 ACAT1(35-427)
PMID: 3709573
Leads to: step 3

3. acetoacetyl-CoA+acetyl-CoA => HMG-CoA + CoASH
ACA-CoA + Ac-CoA => CoA + HMG CoA
Takes place in: mitochondrial matrix
Catalysed by: HMGCS2, hydroxymethylglutaryl-CoA synthase activity (EC 2.3.3.10)
Hydroxymethylglutaryl-CoA synthase tetramer (HMGCS2) in the mitochondrial matrix catalyzes the reaction of acetoacetyl-CoA and acetyl-CoA to form beta-hydroxy-beta-methylglutaryl coenzyme A (HMG CoA) and CoA (Aledo et al. 2001).
Where:
  HMG CoA = (3S)-3-hydroxy-3-methylglutaryl-CoA
PMID: 11479731
Leads to: step 4

4. HMG CoA => acetoacetic acid + acetyl CoA
HMG CoA => Ac-CoA + ACA
Takes place in: mitochondrial matrix
Catalysed by: HMGCL dimer, hydroxymethylglutaryl-CoA lyase activity (EC 4.1.3.4)
Hydroxymethylglutaryl-CoA lyase dimer (HMGCL) in the mitochondrial matrix catalyzes the reaction of beta-hydroxy-beta-methylglutaryl coenzyme A (HMG CoA) to form acetyl-CoA and acetoacetate (Mitchell et al. 1993).
Where:
  ACA = acetoacetic acid
  HMGCL dimer = complex of 2 HMGCL
PMID: 8440722
Leads to: step 5

5. Reduction of Acetoacetate to beta-Hydroxybutyrate
NADH + ACA + H+ => NAD + bHBA
Takes place in: mitochondrial matrix
Catalysed by: BDH1 tetramer, 3-hydroxybutyrate dehydrogenase activity (EC 1.1.1.30)
D-beta-hydroxybutyrate dehydrogenase tetramer (BDH1) in the mitochondrial matris catalyzes the reversible reaction of acetoacetate with NADH + H+ to form D-beta hydroxybutyrate and NAD+ (Marks et al. 1992).
Where:
  bHBA = (R)-3-hydroxybutyric acid
  BDH1 tetramer = complex of 4 BDH1
PMID: 1639787

6. BDH2 dehydrogenates 3HBA
3HBA + NAD => ACA + NADH + H+
Takes place in: cytosol
Catalysed by: BDH2 tetramer, 3-hydroxybutyrate dehydrogenase activity (EC 1.1.1.30)
Ketone bodies (KBs) are an energy source utilised by mammals, the terminal oxidation of which (termed ketogenesis) is most active during fasting states or starvation. This process normally occurs in the mitochondria of cells. Cytoplasmic de novo lipogenesis and cholesterol synthesis are nonoxidative metabolic fates of ketone bodies.
3-hydroxybutyrate dehydrogenase type 2 (BDH2 aka DHRS6) is a cytosolic, tetrameric enzyme that may have a (as yet undetermined) physiological role in ketone body metabolism, either for energy supply or to generate precursors for lipid and sterol synthesis. The KB substrate (R)-3-hydroxybutyrate (3HBA) is dehydrogenated into acetoacetate (ACA) which can be further metabolised to acetyl-CoA (Guo et al. 2006).
Where:
  3HBA = (R)-3-hydroxybutyrate
  BDH2 tetramer = complex of 4 BDH2
PMID: 16380372
Leads to: step 7

7. AACS ligates CoA-SH to ACA, forming ACA-CoA
ACA + CoA-SH + ATP => AMP + ACA-CoA + PPi
Takes place in: cytosol
Catalysed by: AACS, acetoacetate-CoA ligase activity (EC 6.2.1.16)
Ketone bodies (KBs) are an energy source utilised by mammals, the terminal oxidation of which (termed ketogenesis) is most active during fasting states or starvation. This process normally occurs in the mitochondria of cells. Cytoplasmic de novo lipogenesis and cholesterol synthesis are nonoxidative metabolic fates of ketone bodies. Acetoacetyl-CoA synthetase (AACS) mediates the activation of acetoacetate (ACA) to the KB acetoacetyl-CoA (ACA-CoA) in the cytosol of cells of lipogenic tissues (Aquilo et al. 2010). AACS is proposed to provide an alternative supply of acetyl units from that of mitochondrial ketogenesis for de novo lipogenesis and cholesterol synthesis in the brain, based on rat experiments (Endemann et al. 1982, review Cotter et al. 2013). Human AACS mRNA is abundant in the kidney, heart and brain, but low in liver (Ohgami et al. 2003).
Where:
  CoA-SH = coenzyme A(4-)
PMID: 12623130, 7061490, 20102333, 23396451

8. HMGCLL1:Mg2+ cleaves bHMG-CoA to Ac-CoA and ACA
HMG-CoA => Ac-CoA + ACA
Takes place in: cytosol
Catalysed by: HMGCLL1:Mg2+, hydroxymethylglutaryl-CoA lyase activity (EC 4.1.3.4)
3-hydroxy-3-methylglutaryl CoA lyase (HMGCL) catalyses the cleavage of beta-hydroxy-3-methylglutaryl CoA (bHMG-CoA) to acetoacetate (ACA) and acetyl-CoA (Ac-CoA). This reaction is the common final step in ketogenesis and leucine catabolism. HMGCL isoforms are usually located to the mitochondrial matrix or peroxisomes. The mitochondrial isoform contributes to ketone body production whereas the function of the peroxisomal form is unclear. Another isoform has recently been discovered, (HMGCLL1) which is expressed mainly in liver, lung, kidney and brain and has a dual location of ER and cytosolic cellular compartments. The metabolic function of HMGCLL1 is unknown but could provide support for energy production in the tissues mentioned above (Montgomery et al. 2012, Arnedo et al. 2012).
Where:
  HMG-CoA = (3S)-3-hydroxy-3-methylglutaryl-CoA(5-)
  HMGCLL1:Mg2+ = complex of HMGCLL1, Mg2+
PMID: 22865860, 22847177

Participating genes (8): AACS, ACAT1, ACSS3, BDH1, BDH2, HMGCL, HMGCLL1, HMGCS2